MNXR146282: RE2248

Reaction: H(+) (MNXM1) + 13-cis-retinoate (MNXM58377) + O2 (MNXM735438) + NADPH (MNXM738702) = NADP(+) (MNXM5) + Rac-5,6-epoxy-retinoate (MNXM726412) + H2O (WATER)
Mass and charge balanced.
Compounds:
- H(+) (MNXM1; mnx:PROTON), H, charge 1, SMILES [H+]
- 13-cis-retinoate (MNXM58377; chebi:169952), C20H27O2, charge -1, SMILES CC1=C(/C=C/C(C)=C/C=C/C(C)=C\C(=O)[O-])C(C)(C)CCC1
- O2 (MNXM735438; chebi:15379), O2, charge 0, SMILES O=O
- NADPH (MNXM738702; chebi:57783), C21H26N7O17P3, charge -4, SMILES NC(=O)C1=CN([C@@H]2O[C@H](COP(=O)([O-])OP(=O)([O-])OC[C@H]3O[C@@H](N4C=NC5=C4N=CN=C5N)[C@H](OP(=O)([O-])[O-])[C@@H]3O)[C@@H](O)[C@H]2O)C=CC1
- NADP(+) (MNXM5; chebi:58349), C21H25N7O17P3, charge -3, SMILES NC(=O)C1=CC=C[N+]([C@@H]2O[C@H](COP(=O)([O-])OP(=O)([O-])OC[C@H]3O[C@@H](N4C=NC5=C4N=CN=C5N)[C@H](OP(=O)([O-])[O-])[C@@H]3O)[C@@H](O)[C@H]2O)=C1
- Rac-5,6-epoxy-retinoate (MNXM726412; biggM:CE2953), C20H27O3, charge -1, SMILES CC(C=CC12OC1(C)CCCC2(C)C)=CC=CC(C)=CC(=O)[O-]
- H2O (WATER; mnx:WATER), H2O, charge 0, SMILES [H]O[H]

The same reaction in each source database:
- BiGG RE2248C (RE2248): H2O H2O + Nicotinamide adenine dinucleotide phosphate + 5,6-epoxy-13-cis-retinoate = H+ + Nicotinamide adenine dinucleotide phosphate - reduced + O2 O2 + 13-cis-retinoate
- VMH HMR_6684: O2 + h + Nicotinamide adenine dinucleotide phosphate - reduced + 13-cis-retinoate => Water + Nicotinamide adenine dinucleotide phosphate + 5,6-epoxy-13-cis-retinoate
- VMH RE2248C: O2 + h + Nicotinamide adenine dinucleotide phosphate - reduced + 13-cis-retinoate => Water + Nicotinamide adenine dinucleotide phosphate + 5,6-epoxy-13-cis-retinoate
